hsa-miR-562
Homo sapiens, miRTarBase

Content: experimentally tested microRNA to target interactions; genes are those of the organism named

Repressed targets with strong evidence (3):
- EYA1 (EYA transcriptional coactivator and phosphatase 1): Luciferase reporter assay; PMID 19789318
- PVT1 (Pvt1 oncogene): Luciferase reporter assay, Western blotting, qRT-PCR; PMID 32002028
- EZH2 (enhancer of zeste 2 polycomb repressive complex 2 subunit): Luciferase reporter assay, Western blotting, qRT-PCR; PMID 32002028

Tested and not found to be a functional target (2):
- MET (MET proto-oncogene, receptor tyrosine kinase): Luciferase reporter assay; PMID 19789318
- PSEN1 (presenilin 1): Luciferase reporter assay; PMID 19789318

Weak evidence from HITS-CLIP, PMID 19536157 (5):
- CCDC152 (coiled-coil domain containing 152)
- EXO5 (exonuclease 5)
- RCC2 (regulator of chromosome condensation 2)
- WWC1 (WW and C2 domain containing 1)
- XPNPEP3 (X-prolyl aminopeptidase 3)

Weak evidence from HITS-CLIP, PMID 23313552 (8):
- ACAD8 (acyl-CoA dehydrogenase family member 8)
- CREM (cAMP responsive element modulator)
- EIF5A2 (eukaryotic translation initiation factor 5A2)
- GPN2 (GPN-loop GTPase 2)
- ISG20L2 (interferon stimulated exonuclease gene 20 like 2)
- NDUFS3 (NADH:ubiquinone oxidoreductase core subunit S3)
- NRIP1 (nuclear receptor interacting protein 1)
- ORAI2 (ORAI calcium release-activated calcium modulator 2)

Weak evidence from HITS-CLIP, PMID 23706177 (2):
- TAF1D (TATA-box binding protein associated factor, RNA polymerase I subunit D)
- BLOC1S3 (biogenesis of lysosomal organelles complex 1 subunit 3)

Weak evidence from HITS-CLIP, PMID 23824327 (27):
ANGEL1 ASB16 CAMK1D CYB5A DCP1A DNAAF10 DSTYK GTF2H2 GTF2H2C H2BC11 ICA1L IKZF3 INTU LRRC27 NMNAT1 NTMT1 PDCD4 PGBD4 PLPP3 PTAFR PURB RBFOX1 RGS17 RPL37 SIGLEC9
SLC1A5 SPIC

Weak evidence from HITS-CLIP, PMID 27418678 (1):
- TNFSF10 (TNF superfamily member 10)

Weak evidence from HITS-CLIP, PMID 28735896 (1):
SEC14L6

Weak evidence from PAR-CLIP, PMID 20371350 (3):
EIF4G2, MAP1B, REST

Weak evidence from PAR-CLIP, PMID 21572407 (12):
- PTPDC1 (protein tyrosine phosphatase domain containing 1)
- RECK (reversion inducing cysteine rich protein with kazal motifs)
- SNX5 (sorting nexin 5)
- FOXO1 (forkhead box O1)
- BASP1 (brain abundant membrane attached signal protein 1)
- RALGAPB (Ral GTPase activating protein non-catalytic subunit beta)
- CYP26B1 (cytochrome P450 family 26 subfamily B member 1)
- SOX6 (SRY-box transcription factor 6)
- FRAT2 (FRAT regulator of Wnt signaling pathway 2)
- TRIM59 (tripartite motif containing 59)
- CBY1 (chibby 1, beta catenin antagonist)
- MARCHF6 (membrane associated ring-CH-type finger 6)

Weak evidence from PAR-CLIP, PMID 22012620 (6):
HAUS3, MED13, MPLKIP, NHSL2, SLC9A7, WDR97

Weak evidence from PAR-CLIP, PMID 22100165 (7):
GLCE, MLANA, PDE3B, POLDIP2, THAP1, ZDHHC21, ZFAND4

Weak evidence from PAR-CLIP, PMID 22291592 (2):
- ACTRT3 (actin related protein T3)
- ZBED3 (zinc finger BED-type containing 3)

Weak evidence from PAR-CLIP, PMID 23446348 (11):
- RPL4 (ribosomal protein L4)
- FGF2 (fibroblast growth factor 2)
- PPIL1 (peptidylprolyl isomerase like 1)
- TCF23 (transcription factor 23)
- CCNT1 (cyclin T1)
- SLC2A3 (solute carrier family 2 member 3)
- FICD (FIC domain protein adenylyltransferase)
- TRMO (tRNA methyltransferase O)
- EIF1AX (eukaryotic translation initiation factor 1A X-linked)
- EIF4H (eukaryotic translation initiation factor 4H)
- PSAT1 (phosphoserine aminotransferase 1)

Weak evidence from PAR-CLIP, PMID 23592263 (14):
- C9orf78 (chromosome 9 open reading frame 78)
- CASP3 (caspase 3)
- COL4A1 (collagen type IV alpha 1 chain)
- FOXN3 (forkhead box N3)
- KAT7 (lysine acetyltransferase 7)
- LATS2 (large tumor suppressor kinase 2)
- LRRC58 (leucine rich repeat containing 58)
- PRECSIT (p53 regulated carcinoma associated Stat3 activating long intergenic non-protein coding transcript)
- REXO2 (RNA exonuclease 2)
- SLC23A1 (solute carrier family 23 member 1)
- TMEM245 (transmembrane protein 245)
- TSPAN3 (tetraspanin 3)
- ZC3H10 (zinc finger CCCH-type containing 10)
- ZNF449 (zinc finger protein 449)

Weak evidence from PAR-CLIP, PMID 24398324 (1):
- ZNF622 (zinc finger protein 622)

Weak evidence from PAR-CLIP, PMID 26701625 (4):
SFN, NEMP2, ESS2, KCTD20

Weak evidence from PAR-CLIP, PMID 27292025 (19):
MARVELD3, PROSER2, TIPE1, GJC1, ECHDC3, C3, TPMT, TXNL4A, TOR1AIP1, KIF3A, CDC14B, RABL3, SLC43A2, MSRB2, TLR10, C11orf98, GMEB1, SPIB, THAP6
